Organism: Homo sapiens
Category: Drug Action

## Compounds and other labels in the diagram
Nisoldipine

Pathway: Nisoldipine Drug Metabolism Action Pathway (PW144526)